Complex: High-throughput cluster 356
Organism: Saccharomyces cerevisiae S288C
Source: YHTP2008, clusters from affinity purification and mass spectrometry

Subunits:
- YMR258C
- YPT52